DNA-damage-inducible protein I (dinI, b1061, UniProt P0ABR1)

Organism: Escherichia coli K-12 MG1655
General function: SOS response
Specific function: Involved in SOS regulation. Inhibits RecA by preventing RecA to bind ssDNA. Can displace ssDNA from RecA.

Gene Ontology
Function: DNA repair; enzyme binding; SOS response